The HMG‐CoA (3‐hydroxy‐3‐methylglutaryl coenzyme A) reductase pathway
Statins Reduce Thoracic Aortic Aneurysm Growth in Marfan Syndrome Mice via Inhibition of the Ras‐Induced ERK (Extracellular Signal‐Regulated Kinase) Signaling Pathway. Tetsuya Sato, et al. J Am Heart Assoc. 2018 Nov 6;7(21):e008543. PMC6404178, F1

Schematic of the HMG‐CoA (3‐hydroxy‐3‐methylglutaryl coenzyme A) reductase pathway. The level of blockade within the pathway by each inhibitor is boxed. CoA indicates coenzyme A; FPT, farnesyl protein transferase; GGPT, geranylgeranyl protein transferase.
